Equation: 1-O-(1,2-saturated-alkyl)-sn-glycerol + (6R)-L-erythro-5,6,7,8-tetrahydrobiopterin + O2 = a 1-(1-hydroxyalkyl)-sn-glycerol + (6R)-L-erythro-6,7-dihydrobiopterin + H2O
Left side:
- 1-O-(1,2-saturated-alkyl)-sn-glycerol: CHEBI:83957; formula C4H9O3R, charge 0; SMILES *COC[C@@H](O)CO
- (6R)-L-erythro-5,6,7,8-tetrahydrobiopterin [sapropterin]: CHEBI:59560; formula C9H15N5O3, charge 0; SMILES C[C@H](O)[C@H](O)[C@H]1CNc2nc(N)[nH]c(=O)c2N1
- O2 [dioxygen]: CHEBI:15379; formula O2, charge 0; SMILES O=O
Right side:
- a 1-(1-hydroxyalkyl)-sn-glycerol [1-(1-hydroxyalkyl)-sn-glycerol]: CHEBI:73418; formula C4H9O4R, charge 0; SMILES *C(O)OC[C@@H](O)CO
- (6R)-L-erythro-6,7-dihydrobiopterin: CHEBI:43120; formula C9H13N5O3, charge 0; SMILES C[C@H](O)[C@H](O)[C@H]1CNC2=NC(N)=NC(=O)C2=N1
- H2O [water]: CHEBI:15377; formula H2O, charge 0; SMILES O
Reaction SMILES (left to right): *COC[C@@H](O)CO.[H][C@]1([C@@H](O)[C@H](C)O)CNC2=C(N1)C(=O)N/C(N)=N\2.O=O>>*C(O)OC[C@@H](O)CO.C[C@H](O)[C@H](O)[C@H]1CNC2=NC(N)=NC(=O)C2=N1.[H]O[H]
Status: approved, chemically balanced.

Enzymes curated in Swiss-Prot (6 proteins, 6 organisms):
- Homo sapiens (Human): AGMO (Q6ZNB7; experimental; PMID:20643956)
- Caenorhabditis elegans: agmo-1 (O17554; by similarity)
- Danio rerio (Zebrafish) (Brachydanio rerio): agmo (Q6NYE4)
- Mus musculus (Mouse): Agmo (Q8BS35)
- Rattus norvegicus (Rat): Agmo (A0JPQ8)
- Xenopus tropicalis (Western clawed frog) (Silurana tropicalis): agmo (Q5M8F9)

Literature: PMID:20643956, PMID:4355017, PMID:9436181

Enzyme classification: EC 1.14.16.5, alkylglycerol monooxygenase
Gene Ontology function: GO:0050479 glyceryl-ether monooxygenase activity
Cross-references: MetaCyc GLYCERYL-ETHER-MONOOXYGENASE-RXN; KEGG R04044
Rhea entry RHEA:36255.
